S-(2-chlorocarboxymethyl)-glutathione (cpd33972) in ModelSEED biochemistry

formula C12H16ClN3O8S, charge -2, mass 397.787; SMILES [NH3+][C@@H](CCC(=O)N[C@@H](CSC(Cl)C(=O)[O-])C(=O)NCC(=O)[O-])C(=O)[O-]; InChIKey QSJWCVDVLJSMFK-NCYRLESRSA-L

MetaCyc CPD-21212

Formed in:
- GSH + Dichloroacetate <=> H+ + Cl- + S-(2-chlorocarboxymethyl)-glutathione (rxn45328)
Consumed in:
- H2O + S-(2-chlorocarboxymethyl)-glutathione <=> Glyoxalate + GSH + H+ + Cl- (rxn47534)